BPMC
Rattus norvegicus, Comparative Toxicogenomics Database, MeSH C019276

Effects on cell and tissue processes:
- BPMC inhibits the reaction [Triiodothyronine results in increased positive regulation of DNA-binding transcription factor activity], in Pituitary Gland, Cell Line, Tumor (PMID 28973306)
